bisphenol A
Pimephales promelas, Comparative Toxicogenomics Database, MeSH C006780

Bisphenol A affects the expression of mRNA:
- ABCC2, ABCF1, ABHD14A, ABHD16A, ABHD17B, ABHD17C, ABHD4, ABITRAM, ABLIM3, ACACB, ACBD5A, ACBD6, ACHE, ACOX1, ACP5A, ACSBG2, ACSL3B, ACSL4, ACTN4, ACTR1B, ACTR3, ACVR1L, ACY1, ADA2A, ADAM10B, ADAR, ADARB1, ADAT1, ADD3A, ADGRG1, ADIPOR2, ADKA, ADORA2AA, ADPGK, AGFG1A, AGPAT2, AGT, AGTPBP1, AHCY, AHNAK, AIFM1, AIRIM, AK4, AKIRIN2, AKR1A1B, AKT3A, ALAD, ALDH16A1, ALDH18A1, ALDH1A2, ALDH2.2, ALDH3B1, ALG5, ALG6, ALG8, AMMECR1, ANAPC5, ANGEL2, ANKAR, ANKFY1, ANKLE2, ANKRD44, ANKRD46, ANKRD52, ANP32A, ANTXR2A, ANXA2A, ANXA6, AP2A1, AP3D1, APAF1, APLP1, APPA, AQP1A.1, AQP8A.2, ARB2A, ARF2, ARF6, ARFGAP3, ARHGAP11A, ARHGAP22, ARHGAP24, ARHGAP29B, ARHGDIA, ARHGEF12, ARHGEF18A, ARHGEF7A, ARID2, ARID4A, ARIH2, ARL13B, ARL5C, ARL6IP5B, ARL8, ARNT2, ARNTL2, ARPC1B, ARRB2B, ARRDC3A, ARRDC3B, ASAP2B, ASB5, ASB6, ASCC2, ASH2L, ATF4A, ATF7IP, ATL3, ATOSA, ATP13A1, ATP1A3A, ATP1A3B, ATP2B3B, ATP5F1C, ATP5F1D, ATP5MC3B, ATP5PB, ATP6V1AA, ATP6V1H, ATP7A, ATRIP, ATRNL1, ATRXL, ATXN7L2A, AUP1, AURKAIP1, AVEN, AXIN1, AXIN2, B4GALT6, BAIAP2A, BATF, BBS12, BBS4, BCAS3, BCAT2, BCL2L10, BCL6AB, BCL7A, BDNF, BIRC2, BLCAP, BMP2K, BOC, BPGM, BRCA2, BRD2A, BRD8, BROX, BTG1 (PMID 21786754)
- BZW1A, C1QB, C1QTNF5, C8B, CAB39L, CACNA1AA, CACNA2D1A, CACNB2B, CAD, CADM4, CALB1, CALB2A, CAMK1DB, CAMK1GB, CAMSAP1B, CAP2, CAPN5A, CAPN7, CAPZA1B, CAPZB, CARF, CASD1, CASK, CASP2, CASTOR1, CASTOR2, CAT, CAV1, CBFB, CBLL1, CBSB, CBX1A, CBX2, CBX5, CC2D2A, CCDC126, CCDC149A, CCDC47, CCDC69, CCDC6A, CCDC85AL, CCDC93, CCL19A.1, CCNE1, CCNK, CCNL1, CCNQ, CCNT2B, CCT8, CCZ1, CD164, CD4, CD82B, CDC123, CDC40, CDC42, CDC42BPB, CDC42EP3, CDC42SE1, CDC7, CDC73, CDCA7, CDCA7L, CDCA8, CDCP1A, CDH1, CDH2, CDK13, CDK15, CDK16, CDK2, CDK2AP2, CDK7, CDK9, CDKAL1, CDKL1, CDKN3, CDON, CDYL, CEBPA, CELF1, CENPP, CEP44, CEP55L, CEP78, CEP85L, CERS4A, CFAP263, CFAP43, CGRRF1, CHAF1A, CHCHD4, CHCHD7, CHD6, CHEK1, CHEK2, CHGA, CHKB, CHMP5B, CHN1, CHPT1, CHRD, CHST12, CHTOPA, CHUK, CIAO3, CIB2, CLASRP, CLCN6, CLDN11A, CLDN12, CLDN15B, CLDN19, CLDNK, CLGN, CLIC4, CLIP1A, CLIP2, CLN3, CNDP2, CNIH1, CNN3A, CNNM2A, CNOT1, CNOT6, CNOT8, CNTFR, CNTN2, COG3, COG7, COL10A1, COL11A2, COL1A2, COPA, COQ10B, CORO2BB, CORO7, COX4I1, COX5AA, COX6A1, COX6B2, CPEB1B, CPLX2A, CPSF2, CREB3L2, CROT, CRTAC1A, CRYBG1A, CRYGN2, CRYL1 (PMID 21786754)
- CSE1L, CSK, CSNK2A1, CSTF3, CTBP2, CTDSPLB, CTH1, CTNNA2, CTRL, CTSD, CTSZ, CTTN, CTU2, CUEDC1B, CUL1A, CUL4B, CWF19L1, CWF19L2, CYB561, CYP2X9, DACHB, DAP, DAP3, DAZAP2, DBF4, DCAF5, DCAF7, DCLK1, DCN, DCP1B, DCP2, DCTN4, DDB2, DDOST, DDX1, DDX21, DDX3XB, DDX46, DDX5, DDX52, DDX54, DENND2B, DENND4A, DENND5A, DENND5B, DENND6B, DEPTOR, DERL2, DET1, DGAT2, DHCR7, DHODH, DHPS, DHX34, DICER1, DIP2BA, DIPK1C, DLD, DLG1, DLG1B, DLG5, DLGAP5, DMBX1A, DMD, DNAAF10, DNAI7, DNAJC1, DNAJC2, DNAJC28, DNAJC3B, DNAJC5AA, DNM1L, DNMT1, DNMT3AB, DNMT3BB.2, DOC2B, DOCK5, DOCK8, DOK1B, DPF1, DPF2L, DPH2, DPH7, DPY30, DPYSL5A, DRAM1, DRC4, DRD2A, DSCC1, DSTYK, DTL, DUSP1, DUSP4, DUSP5, DYNC1H1, DYRK1B, E2F4, EBP, ECH1, ECHDC2, ECT2, EEF2K, EEF2KMT, EFTUD2, EGFRA, EHHADH, EIF1B, EIF2B1, EIF2D, EIF2S2, EIF3EA, EIF3G, EIF3HA, EIF4BB, EIF4E2RS1, EIF4E3, EIF4ENIF1, EIPR1, ELA2L, ELAVL1, ELAVL2, ELL2, ELMOD2, ELOVL4A, ELP1, ELP2, EME1, EML2, EML6, ENPP6, ENTPD4, EOMESA, EPB41L5, EPHA8, EPHB4B, EPS15L1A, ERBB3A, ERC1A, ERCC2, ERFL3, ERRFI1, ESCO2, ESF1, ESS2, ETFA, ETS1, ETS2, EWSR1A, EWSR1B, EXOC1 (PMID 21786754)
- EXOC2, EXT1A, EXTL3, EYA3, EZH2, EZR, F3A, F3B, F9B, FABP2, FADS2, FAF1, FAM120B, FAM120C, FAM20B, FAM217B, FAM32A, FAM8A1, FAM91A1, FAM98B, FAN1, FANCF, FANCM, FARP2, FARS2, FASTKD3, FAUA, FBL, FBXL14A, FBXL3A, FBXO25, FBXO42, FBXO44, FBXW11A, FBXW5, FCER1G, FCHO2, FEM1B, FEN1, FETUB, FGA, FGD6, FGF13A, FGFBP2, FGFR1A, FH, FHL2A, FKBP1AA, FKBP1B, FKBP8, FKRP, FLII, FLRT3, FLT1, FN1B, FOSB, FOSL1, FOXD1, FOXD3, FOXG1A, FOXL2, FOXP1B, FSTL1B, FUBP1, FUS, FZD3B, FZD5, FZD6, FZR1, GAB1, GABPA, GAD1B, GADD45BA, GALNT1, GALNT11, GALNT7, GAPDHS, GART, GAS2L3, GATA5, GATA6, GATAD2A, GBP, GCNA, GCSHB, GDF6A, GEMIN4, GET3, GFUS, GGCTB, GIGYF2, GIT2B, GLB1, GLRA4A, GLRX2, GLRX5, GLT8D1, GLTPA, GMDS, GNA12, GNA13A, GNA13B, GNAI1, GNAI2, GNAIA, GNAO1A, GNAV1, GNB1B, GNB5A, GNMT, GNPTAB, GOLT1B, GORASP2, GOSR1, GPAT2, GPC4, GPR146, GPRC5C, GPT, GRB10A, GRIA3A, GRIK5, GRK1A, GRTP1A, GSG1L, GSK3A, GSR, GSS, GSTT1A, GSTT1B, GTF2A1, GTF2E1, GTF2H4, H2AZ2B, H3F3A, HAAO, HACD2, HAGH, HAT1, HDAC1, HEATR1, HECA, HECTD2, HECTD3, HER1, HER9, HESX1, HEXIM1, HGS, HIF1AB (PMID 21786754)
- HIF1AL, HIP1R, HIRA, HLCS, HLFA, HMGA1A, HMGA1B, HNRNPC, HNRNPM, HNRNPR, HNRNPU, HOMER1B, HOMER3, HOXA11B, HOXA1A, HOXA2B, HOXC4A, HOXC6A, HPS3, HRH3, HS2ST1A, HS6ST1B, HSD17B7, HSF2, HSP90B1, HSPD1, HTT, HYCC1, ID2A, IDE, IDH2, IFT122, IFT27, IFT56, IFT88, IGBP1, IGF1RA, IGF2BP1, IGFBP2A, IL17D, IL17RD, IL1RAPL1A, ILDR1A, ILF2, IMMT, IMP4, ING4, INHBB, INO80DB, INPPL1A, INSIG2, INTS10, INTS12, INTS2, IRAK4, IRF5, IRF7, IRG1L, ISLR2, ITGB5, ITPK1, ITPRID2, ITPRIP, IVNS1ABPA, JADE1, JADE3, JAGN1B, JARID2B, JMY, JUN, JUP, KARS1, KATNAL2, KCMF1, KCNC2, KCNG4, KCNJ13, KCTD7, KDM2A, KDM2BA, KDM4B, KDM5BA, KHK, KHSRP, KIF11, KIF14, KIF15, KIF17, KIF19, KIF6, KIFAP3, KLC1A, KLF1, KLF2B, KLHDC10, KLHL11, KLHL15, KLHL38, KMT2BA, KMT2E, KPNB1, KPNB3, KPTN, KRIT1, KYAT3, L1CAMA, LAMB1A, LAMC1, LAMP2, LARP4B, LARP6, LATS1, LAYNA, LBR, LCLAT1, LDB1A, LDHA, LDLR, LEF1, LHFPL2B, LHFPL3, LHX6, LIMA1, LIMK2, LIN28A, LINGO4A, LIX1L, LLGL1, LMNA, LMNB2, LMO4B, LONP2, LOXL2B, LPCAT1, LPCAT2, LPL, LRP12, LSM12, LSM14AA, LTV1, LUC7L, LY75, LYRM5A, LYSMD3, M6PR, MACO1A, MAD1L1, MAD2L1, MAFBA, MAG (PMID 21786754)
- MALT1, MAN1A1, MAN1B1, MANEA, MAP1LC3B, MAP2K1, MAP2K4B, MAP3K4, MAP3K7, MAP4K5, MAPK1, MAPK6, MAPK7, MAPK8B, MAPRE1, MARCHF5L, MARCKSL1, MARK3, MARS1, MASP2, MAT1A, MAT2AA, MAVS, MAX, MB, MBTPS1, MBTPS2, MCAT, MCM10, MCM2, MCM4, MDM1, ME1, ME3, MECR, MED12, MED14, MED18, MED25, MED27, MEIS1, MEIS3, MEP1A.1, METTL27, MFSD13A, MFSD6A, MGAT1B, MGAT4B, MGLL, MGRN1A, MIBP2, MIDN, MIF, MINDY1, MINPP1A, MINPP1B, MIOS, MIOX, MKRN1, MLF2, MLLT3, MMGT1, MMP2, MOB1A, MORC2, MOV10B.2, MPC2, MPI, MPP2B, MRM3A, MRPL17, MRPL35, MRPL37, MRPL43, MRPL46, MRPS22, MRPS34, MS4A17A.11, MSRB1A, MTA3, MTF1, MTF2, MTMR10, MTMR7B, MTMR9, MTPN, MTR, MTRF1L, MXD1, MXD3, MYBL2, MYBPC2B, MYCBPAP, MYCLB, MYH10, MYH11A, MYH6, MYL1, MYL10, MYO18AB, MYO1C, MYSM1, MYT1LA, NAA15A, NADKB, NANP, NAP1L1, NAPA, NAPRT, NARF, NARS1, NAV3, NBAS, NBEA, NCALDA, NCAPH2, NCF2, NCOA2, NCOR1, NCOR2, NDOR1, NDRG3B, NDUFA13, NDUFA2, NDUFA6, NDUFA8, NDUFA9, NDUFB6, NDUFS1, NDUFS2, NDUFS5, NECAB2, NEK4, NEK7, NEU1, NF2B, NFIL3-6, NFKBIE, NFKBIZ, NHEJ1, NHERF1A, NIBAN2A, NKX2.3, NOC4L, NOL10, NOLC1, NOS2B, NOSIP, NPAS2, NPLOC4 (PMID 21786754)
- NPRL2, NPTNB, NQO1, NR1D2A, NR1H5, NR2C1, NR2F1A, NR3C1, NRBF2, NRCAM, NRF1, NRIP1B, NRXN1A, NSA2, NSFL1C, NSRP1, NTRK3A, NUCB1, NUCB2A, NUDT17, NUDT2, NUDT21, NUDT22, NUDT6, NUP107, NUP58, NUP88, NUSAP1, NUTF2, NXN, NXPH1, OAZ1B, OFD1, OLA1, OLFM3A, OPA1, OPCML, OPRL1, ORAI1B, ORC1, OSBP, OSBPL3A, OSGEP, OTOGL, OTUD5A, OTUD5B, OTX1, OXNAD1, OXSR1B, P4HB, PA2G4A, PABPC1A, PABPN1, PACSIN2, PACSIN3, PAF1, PAFAH1B1B, PAICS, PAK2A, PALD1A, PANK1A, PANK1B, PAPLNB, PAPOLB, PAPSS1, PARD3, PARD6GB, PARLA, PARP12B, PBX1A, PBX2, PBX3A, PBX3B, PBX4, PCBP2, PCDH10A, PCDH15A, PCM1, PCMT, PCMTL, PCP4B, PCSK7, PCYOX1, PCYT2, PDCD10A, PDCD11, PDCD4B, PDCD6, PDCL3, PDE4BA, PDGFRB, PDHX, PDIA5, PDK2, PDLIM2, PDPK1B, PDZK1IP1, PELI1B, PEMT, PENKA, PEPD, PER1B, PEX12, PFKFB3, PFN2A, PGBD5, PGGT1B, PGK1, PGM1, PGRMC2, PHACTR3B, PHB, PHF20B, PHGDH, PHYH, PI4K2B, PI4KB, PICALMB, PIF1, PIGC, PIGF, PIGK, PIH1D1, PIK3R4, PINK1, PIP4K2CA, PIP5K1AA, PIP5K1AB, PIP5K1BB, PITRM1, PJA2, PKMYT1, PLA2G12B, PLA2G4AA, PLA2G6, PLAA, PLBD1, PLD6, PLEKHA3, PLEKHF2, PLOD1A, PNO1, PNPLA8, PNRC2, POC1B, POC1BL, POC5, POGLUT1, POLD1, POLR2A (PMID 21786754)
- POLR2G, POLR3B, POM121, POMT2, POR, POU3F2A, POU5F1, PPARDB, PPAT, PPDPFA, PPIB, PPID, PPIL2, PPM1AA, PPM1AB, PPM1BA, PPM1DB, PPM1G, PPM1H, PPP1CAB, PPP1CC, PPP1R12C, PPP1R37, PPP1R3DA, PPP2CB, PPP2R1B, PPP2R5A, PPP4CB, PPP4R1, PPP6R3, PPT1, PRDM5, PRELID1, PRG4A, PRICKLE2, PRKAA1, PRKACAB, PRKACBB, PRKAR1AA, PRKAR2AA, PRKCBP1L, PRKRA, PRMT1, PRMT3, PRMT5, PROC, PRPF38A, PRPF38B, PRPF39, PRPF40A, PRPF4BB, PRPF6, PRRG4, PSAP, PSEN2, PSMA8, PSMB1, PSMB2, PSMC2, PSMC5, PSMD1, PSMD2, PSMD4B, PSMD6, PSMD7, PSMF1, PSMG2, PSPC1, PTBP2, PTCD3, PTGDS, PTK2AB, PTK6A, PTPDC1, PTPN1, PTPN23A, PTPRF, PUM3, PVALB4, PVRL2L, PXN, QARS1, QDPRA, RAB10, RAB11A, RAB18A, RAB1BA, RAB22A, RAB2A, RAB32A, RAB34A, RAB3GAP1, RAB5AA, RAB6B, RABL2, RAD21, RAD23B, RAD51B, RAD54L, RAG2, RALGPS1, RANBP9, RAP1A, RAP1B, RAP2C, RARGA, RASAL2, RASGEF1BB, RBFOX2, RBM24B, RBM25, RBM38, RBM8A, RBP4, RBPJB, RBPMS2, RCBTB1, RCC1L, RCN1, RCOR1, RCOR2, REL, REM1, RFTN2, RFX2, RFX6, RGL2, RGS17, RHOGC, RHOV, RILPL1, RIMS2A, RIOK3, RIOX2, RMDN3, RNF103, RNF113A, RNF115, RNF128A, RNF168, RNF170, RNF220A, RNF34A, RNF41, RNGTT, ROBO4, RPAP2, RPE65A, RPL15, RPL19 (PMID 21786754)
- RPL4, RPLP1, RPN1, RPRML, RPS3A, RPS5, RPS6KA4, RPS6KAL, RPS8A, RRAS2, RRP15, RSPH9, RSPRY1, RTF1, RTKN2, RTN1A, RTN4B, RTN4R, RTN4RL2B, RUVBL2, RWDD1, RXRGA, S100A10B, S1PR1, S1PR2, SAE1, SAFB, SAMD13, SAP30L, SAR1B, SART3, SCAMP2, SCAMP4, SCFD1, SCFD2, SCRT1B, SDC4, SDCBP, SDHA, SDHB, SEC22A, SEC23A, SEC61A1, SEC63, SEL1L, SELENOF, SENP3B, SEPHS2, SEPTIN10, SEPTIN8A, SEPTIN9A, SERPINC1, SESN1, SESTD1, SETD1BA, SETD3, SETD4, SETD5, SETDB2, SF1, SF3A2, SF3B3, SF3B4, SFI1, SFT2D3, SFXN5B, SGK3, SH2B1, SH3BP5B, SH3GL1B, SH3GLB2B, SH3YL1, SHBG, SHC2, SHDB, SID4, SIK2B, SIN3B, SIRT1, SIRT6, SIX4B, SKIC2, SKIC8, SKP1, SLAIN2, SLC10A2, SLC12A2, SLC15A4, SLC1A1, SLC1A4, SLC1A5, SLC24A4A, SLC25A1, SLC25A14, SLC25A21, SLC25A28, SLC25A3B, SLC25A44A, SLC27A4, SLC2A12, SLC2A1A, SLC30A1, SLC30A5, SLC33A1, SLC35B1, SLC35E3, SLC35F2, SLC38A10, SLC38A4, SLC38A6, SLC39A10, SLC47A1, SLC49A4, SLC4A4B, SLC6A19A.1, SLC6A5, SLC6A8, SLC6A9, SLC7A10, SLC7A3, SLC9A1, SLC9A3.1, SLCO1C1, SLKA, SMAD2, SMAD5, SMAP1, SMAP2, SMARCA4, SMARCC1A, SMC2, SMEK1, SMG5, SMS, SNCGB, SND1, SNRPB, SNRPB2, SNX1, SNX17, SNX30, SNX7, SNX8, SOCS3B, SOUL4, SOX11B, SOX1A, SPARC, SPAST, SPATA6 (PMID 21786754)
- SPCS1, SPCS2, SPINT1A, SPNS1, SPPL3, SPRA, SPRY2, SPSB1, SPSB4B, SPTAN1, SPTLC3, SREBF2, SRPRA, SRRT, SRSF1A, SRSF2, SRSF5B, SSBP1, SSH1B, SSR3, SSRP1A, SSU72, SSX2IP, ST3GAL2, ST6GALNAC5, ST8SIA6, STAM, STAP2B, STARD3NL, STAT3, STAU2, STIM1A, STIMATE, STK11, STK25B, STK3, STK38A, STK40, STRA6, STRADA, STRBP, STT3B, STUB1, STX17, STX5AL, STXBP5A, STXBP6, SUCLG1, SUFU, SULF2, SUMF2, SUPT16H, SUPT3H, SUPT4H1, SURF4L, SYBU, SYNE2A, SYNGR2A, SYT12, SYT2A, TADA3L, TAF2, TAF5L, TAGAP, TAGLN2, TATDN3, TBC1D10A, TBC1D16, TBC1D22A, TBC1D31, TBC1D9, TBCA, TBL3, TBPL2, TBX20, TBX3, TCEA3, TCF12, TCF7L1A, TDRD1, TDRD5, TDRD6, TENT5C, TERF1, TFG, THAP11, THAP12A, THAP12B, THBS3B, THNSL2, THOC3, THOC5, THRAP3B, THRB, THUMPD3, TIA1, TICRR, TIMM17A, TIMM23, TIPARP, TJP2B, TK1, TLCD4B, TLE5, TLK1A, TLR3, TM2D3, TM9SF1, TMBIM1, TMCC3, TMED10, TMEM135, TMEM147, TMEM161A, TMEM170A, TMEM174, TMEM175, TMEM177, TMEM198B, TMEM242, TMEM33, TMEM50A, TMEM51A, TMEM59, TMF1, TMPRSS2, TMPRSS4B, TMTC4, TNC, TNFAIP8L3, TNNT3A, TNPO1, TNPO2, TNPO3, TOLLIP, TOP2A, TOP3A, TP53, TPRB, TPST1, TRA2A, TRA2B, TRAF4B, TRAPPC1, TRDMT1, TRIM13, TRIM24, TRIM35-27, TRIM36, TRIM47 (PMID 21786754)
- TRIM8, TRIM9, TRMT2A, TSC1A, TSC2, TSC22D2, TSEN15, TSG101, TSKU, TSPAN3A, TSPAN7, TTC14, TTC39C, TTC4, TTLL12, TUBG1, TUBGCP4, TUBGCP5, TXLNA, TXNDC5, TXNIPA, U2AF1, UBA1, UBA3, UBA52, UBAC1, UBALD2, UBAP1, UBE2H, UBE2J2, UBE2L3B, UBE2NA, UBE2NB, UBE2T, UBE2V2, UBE4B, UBL3, UBL7, UBQLN4, UBR5, UBXN7, UCHL5, UGCG, UGP2B, UGT1B1, UHRF1, ULK3, UNC5DA, UNG, UQCRC2B, URI1, UROS, USP1, USP32, USP42, USP44, USP5, UTP18, VAMP2, VAMP3, VAMP4, VANGL2, VASP, VDAC1, VEZF1B, VGLL4, VIPAS39, VLDLR, VPS13A, VPS35, VPS52, VPS72, VPS8, VRK3, VSNL1B, VTA1, VTI1A, WARS2, WBP2, WDHD1, WDR36, WDR75, WDR76, WDR83, WFS1B, WIF1, WLS, WNT7BA, WWTR1, XBP1, XRCC1, XRCC6, YBX1, YDJC, YJU2, YJU2B, YTHDF1, YWHABA, YWHAE1, YWHAG2, ZBTB1, ZBTB14, ZBTB24, ZBTB25, ZBTB8OS, ZC2HC1A, ZC3H15, ZC3H18, ZDHHC8B, ZFAND2A, ZFAT, ZFP36L2, ZFR, ZFYVE28, ZGLP1, ZIC5, ZMIZ1, ZMYND19, ZNF346, ZNF367, ZNF384A, ZNF503, ZNF507, ZNF513, ZNF592, ZNF598, ZNF654, ZNRD2, ZP3B, ZSWIM6 (PMID 21786754)

Bisphenol A results in increased expression of mRNA:
- CYP1A1, CYP27B1, GSTA.1, RBP4 (PMID 30619083)
- ESR1, VTG1 (PMID 21786754)

Bisphenol A results in decreased expression of mRNA:
- AR, IFIT1, IRF7, RSAD2 (PMID 30619083)

Bisphenol A results in increased activity of protein:
- ESR1 (PMID 24689804)

Bisphenol A results in increased expression of protein:
- VTG1 (PMID 21786754)

Interactions in context:
- [bisphenol A co-treated with 4-nonylphenol co-treated with Diethylhexyl Phthalate] affects the expression of ANGPTL3 mRNA (PMID 30619083)
- [bisphenol A co-treated with 4-nonylphenol co-treated with Diethylhexyl Phthalate] affects the expression of APOA4B.1 mRNA (PMID 30619083)
- [bisphenol A co-treated with 4-nonylphenol co-treated with Diethylhexyl Phthalate] affects the expression of APPB mRNA (PMID 30619083)
- [bisphenol A co-treated with 4-nonylphenol co-treated with Diethylhexyl Phthalate] results in decreased expression of AR mRNA (PMID 30619083)
- bisphenol A inhibits the reaction [Dihydrotestosterone results in increased expression of AR mRNA] (PMID 22846149)
- [bisphenol A co-treated with 4-nonylphenol co-treated with Diethylhexyl Phthalate] affects the expression of C3 mRNA (PMID 30619083)
- [bisphenol A co-treated with 4-nonylphenol co-treated with Diethylhexyl Phthalate] results in increased expression of CYP1A1 mRNA (PMID 30619083)
- [bisphenol A co-treated with 4-nonylphenol co-treated with Diethylhexyl Phthalate] results in decreased expression of CYP27B1 mRNA (PMID 30619083)
- [bisphenol A co-treated with 4-nonylphenol co-treated with Diethylhexyl Phthalate] affects the expression of CYTB mRNA (PMID 30619083)
- [bisphenol A co-treated with 4-nonylphenol co-treated with Diethylhexyl Phthalate] affects the expression of DAZL mRNA (PMID 30619083)
- [bisphenol A co-treated with 4-nonylphenol co-treated with Diethylhexyl Phthalate] affects the expression of DRC7 mRNA (PMID 30619083)
- [bisphenol A co-treated with 4-nonylphenol co-treated with Diethylhexyl Phthalate] affects the expression of FMO5 mRNA (PMID 30619083)
- [bisphenol A co-treated with 4-nonylphenol co-treated with Diethylhexyl Phthalate] results in increased expression of GSTA.1 mRNA (PMID 30619083)
- [bisphenol A co-treated with 4-nonylphenol co-treated with Diethylhexyl Phthalate] affects the expression of HSP83 mRNA (PMID 30619083)
- [bisphenol A co-treated with 4-nonylphenol co-treated with Diethylhexyl Phthalate] results in decreased expression of IFIT1 mRNA (PMID 30619083)
- [bisphenol A co-treated with 4-nonylphenol co-treated with Diethylhexyl Phthalate] results in decreased expression of IRF7 mRNA (PMID 30619083)
- [bisphenol A co-treated with 4-nonylphenol co-treated with Diethylhexyl Phthalate] affects the expression of KRT5 mRNA (PMID 30619083)
- [bisphenol A co-treated with 4-nonylphenol co-treated with Diethylhexyl Phthalate] affects the expression of ODC1 mRNA (PMID 30619083)
- [bisphenol A co-treated with 4-nonylphenol co-treated with Diethylhexyl Phthalate] affects the expression of PHGDH mRNA (PMID 30619083)
- [bisphenol A co-treated with 4-nonylphenol co-treated with Diethylhexyl Phthalate] affects the expression of RBMY2HP mRNA (PMID 30619083)
- [bisphenol A co-treated with 4-nonylphenol co-treated with Diethylhexyl Phthalate] results in decreased expression of RSAD2 mRNA (PMID 30619083)
- [bisphenol A co-treated with 4-nonylphenol co-treated with Diethylhexyl Phthalate] affects the expression of STAG3 mRNA (PMID 30619083)
- [bisphenol A co-treated with 4-nonylphenol co-treated with Diethylhexyl Phthalate] affects the expression of STAT1 mRNA (PMID 30619083)
- [bisphenol A co-treated with 4-nonylphenol co-treated with Diethylhexyl Phthalate] results in increased expression of VTG1 mRNA (PMID 30619083)
